pinitol biosynthesis II

Organisms with evidence: Trifolium incarnatum
Source: MetaCyc

Identifier: PWY-6739
Pathway class: Pinitol Biosynthesis
Expected taxonomic range: Viridiplantae
Expected taxonomic range: Viridiplantae
References: PMID 4389340, 1600940

Summary:
Pinitol is a methylated cyclic sugar alcohol (cyclitol). It has been found in bacteria, fungi, algae and plants. It plays an important role in osmoregulation and osmoprotection. In the salt-tolerant plant M. crystallinum (common ice plant), pinitol can accumulate up to 70% of total soluble carbohydrate, or 10% of plant dry weight under water stress conditions. In salt-tolerant plants pinitol was found located in the cytosol and chloroplast. In angiosperms, pinitol biosynthesis proceeds via ononitol (1D-4-O-methyl myo-inositol) [PMID 1600940], whereas in gymnosperms, it proceeds via sequoyitol (1D-5-O-methyl myo-inositol) [Dittrich72].

Epimerization of sequoyitol to pinitol proceeds via a keto intermediate, D-5-O-methyl-2,3,5/4,6-pentahydroxycyclohexanone. The conversion of sequoyitol to the keto intermediate was catalyzed by a NAD-specific dehydrogenase activity, whereas the conversion of the keto to pinitol was catalyzed by a NADP-dependent dehydrogenase activity. In Trifolium incarnatum, both enzyme activities were detected in a partially purified protein fraction from leaves, however the authors were not able to distinguish between the possibilities of the two activities being reside in one protein or in two proteins [PMID 4389340].

Steps:
1. S-adenosyl-L-methionine + myo-inositol => H+ + S-adenosyl-L-homocysteine + sequoyitol (EC 2.1.1.-; RXN-12209)
   no enzyme is linked to this step in the database
2. sequoyitol + NAD+ <=> H+ + 2D-5-O-methyl-2,3,5/4,6-pentahydroxycyclohexanone + NADH (EC 1.1.1.143; SEQUOYITOL-DEHYDROGENASE-RXN)
   enzyme: sequoyitol dehydrogenase, gene not recorded; activated by glutathione, L-dithiothreitol, L-cysteine; inhibited by p-chloromercuribenzoate, iodoacetate
3. 2D-5-O-methyl-2,3,5/4,6-pentahydroxycyclohexanone + NADPH + H+ <=> D-pinitol + NADP+ (EC 1.1.1.142; D-PINITOL-DEHYDROGENASE-RXN)
   enzyme: D-pinitol dehydrogenase, gene not recorded
